MNXR105535: Amino Acid-Polyamine-Organocation (APC)

Reaction: L-asparagine [side 1] + L-glutamine [side 2] = L-asparagine [side 2] + L-glutamine [side 1]
Mass and charge balanced. Transport between compartments.
Compounds:
- L-asparagine (MNXM1107821; chebi:58048), C4H8N2O3, charge 0, SMILES NC(=O)C[C@H]([NH3+])C(=O)[O-]
- L-glutamine (MNXM37; chebi:58359), C5H10N2O3, charge 0, SMILES NC(=O)CC[C@H]([NH3+])C(=O)[O-]
EC numbers: 2.A.3.8.1

The same reaction in each source database:
- BiGG r1580 (Amino Acid-Polyamine-Organocation (APC)): L-Glutamine [cytosol] + L-Asparagine [extracellular] = L-Asparagine [cytosol] + L-Glutamine [extracellular]
- VMH r1580: L-asparagine [cytosol] + L-glutamine [extracellular] => L-asparagine [extracellular] + L-glutamine [cytosol]
